Organism: Rhizorhabdus wittichii (strain DSM 6014 / CCUG 31198 / JCM 15750 / NBRC 105917 / EY 4224 / RW1) (Sphingomonas wittichii)

Member: Bifunctional protein FolD 1, gene folD1 (Swit_0940), UniProt A5V4U1, EC 1.5.1.5, 3.5.4.9
  (6R)-5,10-methylene-5,6,7,8-tetrahydrofolate + NADP(+) = (6R)-5,10-methenyltetrahydrofolate + NADPH [RHEA:22812]
  (6R)-5,10-methenyltetrahydrofolate + H2O = (6R)-10-formyltetrahydrofolate + H(+) [RHEA:23700]
  Evidence for the pathway: by sequence model
Member: Bifunctional protein FolD 2, gene folD2 (Swit_2064), UniProt A5V807, EC 1.5.1.5, 3.5.4.9
  (6R)-5,10-methylene-5,6,7,8-tetrahydrofolate + NADP(+) = (6R)-5,10-methenyltetrahydrofolate + NADPH [RHEA:22812]
  (6R)-5,10-methenyltetrahydrofolate + H2O = (6R)-10-formyltetrahydrofolate + H(+) [RHEA:23700]
  Function: Catalyzes the oxidation of 5,10-methylenetetrahydrofolate to 5,10-methenyltetrahydrofolate and then the hydrolysis of 5,10-methenyltetrahydrofolate to 10-formyltetrahydrofolate.
  Evidence for the pathway: by sequence model
Member: Bifunctional protein FolD 3, gene folD3 (Swit_2872), UniProt A5VAA8, EC 1.5.1.5, 3.5.4.9
  (6R)-5,10-methylene-5,6,7,8-tetrahydrofolate + NADP(+) = (6R)-5,10-methenyltetrahydrofolate + NADPH [RHEA:22812]
  (6R)-5,10-methenyltetrahydrofolate + H2O = (6R)-10-formyltetrahydrofolate + H(+) [RHEA:23700]
  Function: Catalyzes the oxidation of 5,10-methylenetetrahydrofolate to 5,10-methenyltetrahydrofolate and then the hydrolysis of 5,10-methenyltetrahydrofolate to 10-formyltetrahydrofolate.
  Evidence for the pathway: by sequence model
Member: Serine hydroxymethyltransferase, gene glyA (Swit_1131), UniProt A5V5D1, EC 2.1.2.1
  (6R)-5,10-methylene-5,6,7,8-tetrahydrofolate + glycine + H2O = (6S)-5,6,7,8-tetrahydrofolate + L-serine [RHEA:15481]
  Cofactors: pyridoxal 5'-phosphate
  Location: Cytoplasm
  Evidence for the pathway: by sequence model

Pathway: tetrahydrofolate interconversion (one-carbon metabolism) in Rhizorhabdus wittichii (strain DSM 6014 / CCUG 31198 / JCM 15750 / NBRC 105917 / EY 4224 / RW1) (Sphingomonas wittichii).
